MNXR106117: Resistance-Nodulation-Cell Division (RND)

Reaction: hydrogencarbonate (MNXM1094693) [side 1] + (5Z,8Z,11Z,14Z)-eicosatetraenoate (MNXM1107770) [side 2] + S-glutathionyl-ethacrynic-acid (MNXM162248) [side 1] = hydrogencarbonate (MNXM1094693) [side 2] + (5Z,8Z,11Z,14Z)-eicosatetraenoate (MNXM1107770) [side 1] + S-glutathionyl-ethacrynic-acid (MNXM162248) [side 2]
Mass and charge balanced. Transport between compartments.
EC numbers: 2.A.60.1.5

The same reaction in each source database:
- BiGG r2220 (Resistance-Nodulation-Cell Division (RND)): Bicarbonate [extracellular] + Arachidonic acid [cytosol] + S-glutathionyl-ethacrynic-acid [extracellular] = Bicarbonate [cytosol] + Arachidonic acid [extracellular] + S-glutathionyl-ethacrynic-acid [cytosol]
